# nogalaviketone lyase (ring-opening)
KEGG reaction R09328
Also called: methyl nogalonate cyclase

Equation
Methyl nogalonate <=> Nogalaviketone

Compounds
* Methyl nogalonate (C12415, C21H16O8)
* Nogalaviketone (C18630, C21H16O8)

Substrate-product pairs
* Methyl nogalonate / Nogalaviketone (RC01671)

Pathways
* Biosynthesis of type II polyketide products (map01057)
* Metabolic pathways (map01100)
* Biosynthesis of secondary metabolites (map01110)

Modules
* Nogalavinone/aklavinone biosynthesis, deoxynogalonate/deoxyaklanonate => nogalavinone/aklavinone (M00781)

Enzymes
* nogalonic acid methyl ester cyclase (EC 5.5.1.26)

Orthologs
* nogalonic acid methyl ester cyclase / aklanonic acid methyl ester cyclase (snoaL, dnrD, K15943)

Cross-references
* RHEA: 44359
